Lims2 (MGI:MGI:2385067)
Organism: Mus musculus
Type: Gene Ontology causal activity model

Annotated activities:
- Lims2 acts causally upstream of or within negative regulation of neural precursor cell proliferation (occurs in brain subventricular zone) [PMID 24719101]
- Lims2 acts causally upstream of or within negative regulation of hepatocyte proliferation [PMID 24058607]
- Lims2 acts causally upstream of or within negative regulation of apoptotic process [PMID 24058607]
- Lims2 acts causally upstream of or within negative regulation of neural precursor cell proliferation (occurs in dentate gyrus) [PMID 24719101]
- Lims2 acts causally upstream of or within positive regulation of integrin-mediated signaling pathway [PMID 19652092]
- Lims2 acts causally upstream of or within cell-cell adhesion [PMID 19652092]
- Lims2 acts causally upstream of or within negative regulation of epithelial cell proliferation [PMID 24058607]
- Lims2 has no recorded molecular function [GO_REF:0000015]
- Lims2 acts causally upstream of or within cell-cell junction organization [PMID 19652092]
Other statements:
- Lims2 (located in focal adhesion) [PMID 12651156]